Decreased, serotonin transporter activity leads to Increased, intracellular chloride (Cl-)
Key event relationship 1427, AOP-Wiki
Upstream event: Decreased, serotonin transporter activity
Downstream event: Increased, intracellular chloride (Cl-)

Part of:
- Network of SSRIs (selective serotonin reuptake inhibitors) (AOP 214)